Relations of Homo sapiens RPRD1B in Comparative Toxicogenomics Database, through Pathway Commons
This database curates links between chemicals and genes. Its gene-to-gene pairs are inferred by rule, often only because both genes are linked to the same chemical, so the cited papers may not show a direct effect.

RPRD1B has its expression controlled by FGF2 [PMID 37664457]; INS [PMID 28628672].
RPRD1B is affected by 2,2',4,4',5,5'-hexachlorobiphenyl [PMID 23146750]; 3-isobutyl-1-methyl-7H-xanthine [PMID 28628672]; 5-fluorouracil [PMID 15331170]; FR900359 [PMID 37730182]; N(alpha)-methyl-L-tryptophan [PMID 31054353]; benzo[a]pyrene [PMID 20097212]; bisphenol A [PMID 37567409]; bisphenol F [PMID 28628672]; cadmium atom [PMID 35301059]; cadmium dichloride [PMID 24527689]; caffeine [PMID 35688186]; copper(II) sulfate [PMID 19549813]; coumarin [PMID 35688186]; dexamethasone [PMID 28628672]; folic acid [PMID 21867686]; fulvestrant [PMID 31601247]; indometacin [PMID 28628672]; ivermectin [PMID 32959892]; methyl methanesulfonate [PMID 23649840]; methylparaben [PMID 31745603]; nitrogen oxide [PMID 34941772]; paracetamol [PMID 21420995]; sodium arsenite [PMID 29319823]; valproic acid [PMID 25979313, 29501571].